Organism: Homo sapiens
Source: UbiBrowser, known E3 ligase substrates

Substrates (1):
- BCL2 (BCL2 apoptosis regulator): PMID 26556865

E3 family: RING
E3 ubiquitin ligase: PPARA (peroxisome proliferator activated receptor alpha)
